# Chlormadinone (INN)
KEGG drug D07670

[Properties]
Formula: C21H27ClO3
Exact mass: 362.1649
Mol weight: 362.89

[Efficacy]
Menstruation disorder agent, Prostatic hyperplasia treatment, Progesterone receptor agonist, Androgen receptor antagonist

[Targets]
NR3C3 (PGR)
NR3C4 (AR)

[Pathways of the targets]
Oocyte meiosis (hsa04114)
Progesterone-mediated oocyte maturation (hsa04914)
Estrogen signaling pathway (hsa04915)

[Class]
Antineoplastic
DG01591  Androgen receptor antagonist
Hormonal agent
DG02004  Progesterone
DG01666  Progesterone receptor agonist

[Classification]
Anatomical Therapeutic Chemical (ATC) classification > G GENITO URINARY SYSTEM AND SEX HORMONES > G03 SEX HORMONES AND MODULATORS OF THE GENITAL SYSTEM > G03D PROGESTOGENS > G03DB Pregnadien derivatives > G03DB06 Chlormadinone
Drug groups > Antineoplastic > DG01591  Androgen receptor antagonist > DG00469  Chlormadinone
Drug groups > Hormonal agent > DG02004  Progesterone > DG00469  Chlormadinone
Drug groups > Hormonal agent > DG01666  Progesterone receptor agonist > DG00469  Chlormadinone
Target-based classification of drugs > Nuclear receptors > Estrogen like receptors > 3-Ketosteroid receptor > NR3C3 (PGR)
Target-based classification of drugs > Nuclear receptors > Estrogen like receptors > 3-Ketosteroid receptor > NR3C4 (AR)

[Comment]
Progestin, Pregnadien derivative
ATC code: G03DB06
Chemical structure group: DG00469
Product (DG00469): D01299<JP>

[Cross-references]
CAS: 1961-77-9
PubChem: 51091972
LigandBox: D07670
NIKKAJI: J13.853C
